Organism: Homo sapiens
Source: CollecTRI2
Regulator class: DNA-binding transcription factor
Content: signed links from curated resources and from text mining of abstracts (ExTRI2); counts in brackets are statements of an increase or a decrease

Activated targets (30):
- ABCC2 (ATP binding cassette subfamily C member 2): ExTRI2 (4 up, 0 down); PMID 36674764
- ANGPTL2 (angiopoietin like 2): ExTRI2, GEREDB (3 up, 0 down); PMID 20080567, 28298545
- AREG (amphiregulin): ExTRI2; PMID 20080567
- ATM (ATM serine/threonine kinase): ExTRI2; PMID 21930940
- BAX (BCL2 associated X, apoptosis regulator): ExTRI2; PMID 36674764
- BCL2 (BCL2 apoptosis regulator): ExTRI2 (2 up, 0 down); PMID 36674764
- CTHRC1 (collagen triple helix repeat containing 1): ExTRI2 (2 up, 0 down); PMID 37205792
- CXCL1 (C-X-C motif chemokine ligand 1): ExTRI2; PMID 28298545
- CXCL8 (C-X-C motif chemokine ligand 8): ExTRI2, GEREDB (3 up, 0 down); PMID 20080567, 28298545
- EGFR (epidermal growth factor receptor): ExTRI2; PMID 20080567
- ERCC1 (ERCC excision repair 1, endonuclease non-catalytic subunit): ExTRI2 (5 up, 0 down); PMID 36674764
- EREG (epiregulin): ExTRI2; PMID 20080567
- FGF2 (fibroblast growth factor 2): ExTRI2, GEREDB (2 up, 0 down); PMID 20080567
- FN1 (fibronectin 1): ExTRI2; PMID 28656236
- MAPK1 (mitogen-activated protein kinase 1): ExTRI2; PMID 28656236
- MAPK14 (mitogen-activated protein kinase 14): ExTRI2; PMID 28656236
- MAPK8 (mitogen-activated protein kinase 8): ExTRI2; PMID 28656236
- MIR765 (microRNA 765): ExTRI2; PMID 29408459
- MMP9 (matrix metallopeptidase 9): ExTRI2 (2 up, 0 down); PMID 33411683
- NCAM1 (neural cell adhesion molecule 1): ExTRI2; PMID 22225776
- RBL2 (RB transcriptional corepressor like 2): ExTRI2; PMID 35182659
- SNAI2 (snail family transcriptional repressor 2): ExTRI2; PMID 35216396
- TGFB1 (transforming growth factor beta 1): ExTRI2; PMID 28298545, 35634239
- TNF (tumor necrosis factor): ExTRI2; PMID 31504243
- VEGFA (vascular endothelial growth factor A): ExTRI2, GEREDB (2 up, 0 down); PMID 20080567
- VEGFD (vascular endothelial growth factor D): ExTRI2; PMID 30867739
- VIM (vimentin): ExTRI2; PMID 35216396
- XIAP (X-linked inhibitor of apoptosis): ExTRI2 (5 up, 0 down); PMID 36674764
- ZEB1 (zinc finger E-box binding homeobox 1): ExTRI2; PMID 35216396
- ZEB2 (zinc finger E-box binding homeobox 2): ExTRI2; PMID 35216396

Repressed targets (12):
- AKT1 (AKT serine/threonine kinase 1): ExTRI2; PMID 30314948
- CDH1 (cadherin 1): ExTRI2 (1 up, 1 down); PMID 30314948, 35216396
- CDH2 (cadherin 2): ExTRI2 (1 up, 1 down); PMID 30314948, 35216396
- E2F3 (E2F transcription factor 3): ExTRI2 (1 up, 1 down); PMID 29724991
- EZH2 (enhancer of zeste 2 polycomb repressive complex 2 subunit): ExTRI2 (1 up, 1 down); PMID 29654889
- FOXA2 (forkhead box A2): ExTRI2; PMID 29408459
- JMJD6 (jumonji domain containing 6, arginine demethylase and lysine hydroxylase): ExTRI2; PMID 27613418
- KRAS (KRas proto-oncogene, GTPase): ExTRI2; PMID 36001969
- MYC (MYC proto-oncogene, bHLH transcription factor): ExTRI2; PMID 35182659
- SCD (stearoyl-CoA desaturase): ExTRI2 (2 up, 1 down); PMID 37031492
- SNAI1 (snail family transcriptional repressor 1): ExTRI2 (1 up, 2 down); PMID 30314948, 35216396
- SRSF3 (serine and arginine rich splicing factor 3): ExTRI2 (1 up, 1 down); PMID 37258980

Targets with no sign in the literature, given a positive sign by the database's default rules (3):
- CD1D (CD1d molecule): ExTRI2; PMID 30867739
- REN (renin): ExTRI2, NTNU Curated; PMID 21428455
- VEGFC (vascular endothelial growth factor C): ExTRI2; PMID 30867739

Regulator: HOXB9 (homeobox B9)
